SusR regulon
Bacteroides vulgatus ATCC 8482, RegPrecise 3

Biological process: Starch utilization
Regulator family: [Other]
Regulator locus tag: BVU_1383
Regulog: SusR - Bacteroidaceae
Regulator type: Transcription factor
Regulation mode: repressor
Size: 4 genes in 2 operons
Method: comparative genomics reconstruction; positions are relative to the first gene's start codon

Regulated operons:
Operon susA-susB
  Sites: CGTTTATATTTTCA at -167 (score 5.2); CATTTATATTTTTA at -100 (score 5.8)
  susA (BVU_1382): Alpha-amylase (Neopullulanase) SusA (EC 3.2.1.135)
  susB (BVU_1381): Alpha-glucosidase SusB (EC 3.2.1.20)
Operon susC-susD
  Site: CTTTTATATTTTTA at -214 (score 5.3)
  susC (BVU_1380): SusC, outer membrane protein involved in starch binding
  susD (BVU_1379): SusD, outer membrane protein
